Regulon: Mll1683 regulon
Organism: Rhizobium leguminosarum bv. viciae 3841
Source: RegPrecise 3
Regulator type: Transcription factor
Size: 5 genes in 2 operons
Method: comparative genomics reconstruction; positions are relative to the first gene's start codon
Biological process: Sugar utilization
Regulator family: LacI
Regulator locus tag: RL1995
Regulog: Mll1683 - Rhizobiales

Regulated operons:
- mll1682-mll1680-mll1679-mll1678. Sites: AGTTGACAGCGCTAGCAGAT at -154 (score 4.7); ATTTGACAGCGCTGTCAACT at -131 (score 5.2). Genes: mll1682 (RL1996): sugar ABC transporter, substrate-binding protein; mll1680 (RL1997): sugar ABC transporter, ATP-binding protein; mll1679 (RL1998): sugar ABC transporter, permease protein; mll1678 (RL1999): sugar ABC transporter, permease protein.
- mll1683. Sites: AGTTGACAGCGCTGTCAAAT at -117 (score 5.2); ATCTGCTAGCGCTGTCAACT at -94 (score 4.7). Genes: mll1683 (RL1995): Transcriptional regulator, LacI family.
